Pathway figure: Cartoon summarizing the behaviors controlled by chemotaxis pathways in A. brasilense
Paper: Integration of the Second Messenger c-di-GMP into the Chemotactic Signaling Pathway. Matthew H. Russell, et al. mBio. 2013 Mar-Apr;4(2):e00001-13. PMC3604760, F1

Caption: Cartoon summarizing the behaviors controlled by chemotaxis pathways in A. brasilense. The black and gray lines represent effects that occur under different environmental conditions represented at the top of the figure. The arrows represent interactions within chemotaxis proteins. Proteins of the Che1 pathway and proteins from another pathway are represented. Dashed lines represent putative interactions.
